7-Methylguanosine 5'-triphospho-5'-polynucleotide (cpd12593) in ModelSEED biochemistry

formula C26H37N5O29P5R3, charge -4, mass 1041.0

KEGG C04696

Consumed in:
- H2O + 7-Methylguanosine 5'-triphospho-5'-polynucleotide <=> 7-Methylguanosine 5'-phosphate + Polynucleotide (rxn06668, EC 3.6.1.59)
- H2O + 7-Methylguanosine 5'-triphospho-5'-polynucleotide <=> H+ + 7-Methylguanosine 5'-phosphate + Polynucleotide 5'-diphosphate (rxn39459)